Dexamethasone (part 5 of 41)
Homo sapiens, Comparative Toxicogenomics Database, MeSH D003907

- [INS protein co-treated with Dexamethasone co-treated with 1-Methyl-3-isobutylxanthine co-treated with Indomethacin co-treated with bisphenol A] results in decreased expression of BAX mRNA (PMID 28628672)
- [INS protein co-treated with Dexamethasone co-treated with 1-Methyl-3-isobutylxanthine co-treated with Indomethacin co-treated with bisphenol F] results in decreased expression of BAX mRNA (PMID 28628672)
- [INS protein co-treated with Dexamethasone co-treated with 1-Methyl-3-isobutylxanthine co-treated with Indomethacin co-treated with bisphenol S] results in decreased expression of BAX mRNA (PMID 28628672)
- [INS protein co-treated with Dexamethasone co-treated with 1-Methyl-3-isobutylxanthine co-treated with Indomethacin co-treated with bisphenol F] results in decreased expression of BAZ2A mRNA (PMID 28628672)
- [INS protein co-treated with Dexamethasone co-treated with 1-Methyl-3-isobutylxanthine co-treated with Indomethacin co-treated with bisphenol A] results in increased expression of BBIP1 mRNA (PMID 28628672)
- [INS protein co-treated with Dexamethasone co-treated with 1-Methyl-3-isobutylxanthine co-treated with Indomethacin co-treated with bisphenol F] results in increased expression of BBIP1 mRNA (PMID 28628672)
- [INS protein co-treated with Dexamethasone co-treated with 1-Methyl-3-isobutylxanthine co-treated with Indomethacin co-treated with bisphenol F] results in increased expression of BBLN mRNA (PMID 28628672)
- [INS protein co-treated with Dexamethasone co-treated with 1-Methyl-3-isobutylxanthine co-treated with Indomethacin co-treated with bisphenol A] results in increased expression of BBOF1 mRNA (PMID 28628672)
- [INS protein co-treated with Dexamethasone co-treated with 1-Methyl-3-isobutylxanthine co-treated with Indomethacin co-treated with bisphenol F] results in increased expression of BBS1 mRNA (PMID 28628672)
- [INS protein co-treated with Dexamethasone co-treated with 1-Methyl-3-isobutylxanthine co-treated with Indomethacin co-treated with bisphenol A] results in increased expression of BBS7 mRNA (PMID 28628672)
- [INS protein co-treated with Dexamethasone co-treated with 1-Methyl-3-isobutylxanthine co-treated with Indomethacin co-treated with bisphenol F] results in increased expression of BBS7 mRNA (PMID 28628672)
- [INS protein co-treated with Dexamethasone co-treated with 1-Methyl-3-isobutylxanthine co-treated with Indomethacin co-treated with bisphenol F] results in increased expression of BCAP31 mRNA (PMID 28628672)
- [INS protein co-treated with Dexamethasone co-treated with 1-Methyl-3-isobutylxanthine co-treated with Indomethacin co-treated with bisphenol A] results in increased expression of BCAS3 mRNA (PMID 28628672)
- [INS protein co-treated with Dexamethasone co-treated with 1-Methyl-3-isobutylxanthine co-treated with Indomethacin co-treated with bisphenol F] results in increased expression of BCAS3 mRNA (PMID 28628672)
- [INS protein co-treated with Dexamethasone co-treated with 1-Methyl-3-isobutylxanthine co-treated with Indomethacin co-treated with bisphenol A] results in decreased expression of BCAS4 mRNA (PMID 28628672)
- [INS protein co-treated with Dexamethasone co-treated with 1-Methyl-3-isobutylxanthine co-treated with Indomethacin co-treated with bisphenol F] results in decreased expression of BCAS4 mRNA (PMID 28628672)
- [INS protein co-treated with Dexamethasone co-treated with 1-Methyl-3-isobutylxanthine co-treated with Indomethacin co-treated with bisphenol A] results in increased expression of BCDIN3D mRNA (PMID 28628672)
- [INS protein co-treated with Dexamethasone co-treated with 1-Methyl-3-isobutylxanthine co-treated with Indomethacin co-treated with bisphenol S] results in increased expression of BCDIN3D mRNA (PMID 28628672)
- [INS protein co-treated with Dexamethasone co-treated with 1-Methyl-3-isobutylxanthine co-treated with Indomethacin co-treated with bisphenol A] results in increased expression of BCHE mRNA (PMID 28628672)
- BCL2 protein results in decreased susceptibility to Dexamethasone (PMID 16505121)
- BCL2 protein results in increased susceptibility to Dexamethasone (PMID 10200551)
- Dexamethasone inhibits the reaction [Cisplatin results in decreased expression of BCL2 mRNA] (PMID 21940343)
- Dexamethasone inhibits the reaction [Cisplatin results in decreased expression of BCL2 protein] (PMID 21940343)
- Dexamethasone inhibits the reaction [TNF protein results in increased expression of BCL2 mRNA] (PMID 21420233)
- [Doxorubicin co-treated with Dexamethasone co-treated with Vincristine co-treated with Cytarabine co-treated with Mercaptopurine co-treated with Methotrexate co-treated with Cyclophosphamide co-treated with Enzymes and Coenzymes] results in increased expression of BCL2 protein (PMID 21182165)
- [INS protein co-treated with Dexamethasone co-treated with 1-Methyl-3-isobutylxanthine co-treated with Indomethacin co-treated with bisphenol S] results in increased expression of BCL2 mRNA (PMID 28628672)
- Mifepristone inhibits the reaction [Dexamethasone results in increased expression of BCL2] (PMID 21244764)
- Mycophenolic Acid inhibits the reaction [BCL2 protein results in decreased susceptibility to Dexamethasone] (PMID 16505121)
- [oblimersen co-treated with Thalidomide co-treated with Dexamethasone] results in decreased expression of BCL2 mRNA (PMID 15867202)
- [oblimersen co-treated with Thalidomide co-treated with Dexamethasone] results in decreased expression of BCL2 protein (PMID 15867202)
- Dexamethasone inhibits the reaction [Cisplatin results in decreased expression of BCL2L1 mRNA] (PMID 21940343)
- Dexamethasone inhibits the reaction [Cisplatin results in decreased expression of BCL2L1 protein] (PMID 21940343)
- Dexamethasone inhibits the reaction [Cycloheximide results in increased expression of BCL2L1 protein] (PMID 9326359)
- Dexamethasone inhibits the reaction [Dactinomycin results in increased expression of BCL2L1 protein] (PMID 9326359)
- Dexamethasone inhibits the reaction [Dichlororibofuranosylbenzimidazole results in increased expression of BCL2L1 protein] (PMID 9326359)
- BCL2L11 protein results in increased susceptibility to Dexamethasone (PMID 14996839)
- GSTM1 protein inhibits the reaction [Dexamethasone results in increased phosphorylation of BCL2L11 protein] (PMID 20067466)
- [INS protein co-treated with Dexamethasone co-treated with 1-Methyl-3-isobutylxanthine co-treated with Indomethacin co-treated with bisphenol A] results in increased expression of BCL2L11 mRNA (PMID 28628672)
- NR3C1 protein affects the reaction [Dexamethasone results in increased expression of BCL2L11 protein] (PMID 18515658)
- [INS protein co-treated with Dexamethasone co-treated with 1-Methyl-3-isobutylxanthine co-treated with Indomethacin co-treated with bisphenol A] results in increased expression of BCL2L13 mRNA (PMID 28628672)
- [INS protein co-treated with Dexamethasone co-treated with 1-Methyl-3-isobutylxanthine co-treated with Indomethacin co-treated with bisphenol F] results in increased expression of BCL2L13 mRNA (PMID 28628672)
- [INS protein co-treated with Dexamethasone co-treated with 1-Methyl-3-isobutylxanthine co-treated with Indomethacin co-treated with bisphenol A] results in increased expression of BCL2L2 mRNA (PMID 28628672)
- [INS protein co-treated with Dexamethasone co-treated with 1-Methyl-3-isobutylxanthine co-treated with Indomethacin co-treated with bisphenol F] results in increased expression of BCL7A mRNA (PMID 28628672)
- [INS protein co-treated with Dexamethasone co-treated with 1-Methyl-3-isobutylxanthine co-treated with Indomethacin co-treated with bisphenol A] results in increased expression of BCL7B mRNA (PMID 28628672)
- [INS protein co-treated with Dexamethasone co-treated with 1-Methyl-3-isobutylxanthine co-treated with Indomethacin co-treated with bisphenol F] results in increased expression of BCL7B mRNA (PMID 28628672)
- [INS protein co-treated with Dexamethasone co-treated with 1-Methyl-3-isobutylxanthine co-treated with Indomethacin co-treated with bisphenol A] results in decreased expression of BCLAF1 mRNA (PMID 28628672)
- [INS protein co-treated with Dexamethasone co-treated with 1-Methyl-3-isobutylxanthine co-treated with Indomethacin co-treated with bisphenol S] results in decreased expression of BCLAF1 mRNA (PMID 28628672)
- [INS protein co-treated with Dexamethasone co-treated with 1-Methyl-3-isobutylxanthine co-treated with Indomethacin co-treated with bisphenol A] results in increased expression of BDH2 mRNA (PMID 28628672)
- [INS protein co-treated with Dexamethasone co-treated with 1-Methyl-3-isobutylxanthine co-treated with Indomethacin co-treated with bisphenol A] results in decreased expression of BDKRB1 mRNA (PMID 28628672)
- [INS protein co-treated with Dexamethasone co-treated with 1-Methyl-3-isobutylxanthine co-treated with Indomethacin co-treated with bisphenol S] results in decreased expression of BDKRB1 mRNA (PMID 28628672)
- [INS protein co-treated with Dexamethasone co-treated with 1-Methyl-3-isobutylxanthine co-treated with Indomethacin] results in decreased expression of BDKRB1 mRNA (PMID 28628672)
- [Dexamethasone co-treated with ascorbate-2-phosphate co-treated with beta-glycerophosphoric acid] results in increased expression of BECN1 protein (PMID 23111315)
- [INS protein co-treated with Dexamethasone co-treated with 1-Methyl-3-isobutylxanthine co-treated with Indomethacin co-treated with bisphenol A] results in increased expression of BEST1 mRNA (PMID 28628672)
- [INS protein co-treated with Dexamethasone co-treated with 1-Methyl-3-isobutylxanthine co-treated with Indomethacin co-treated with bisphenol S] results in increased expression of BEST1 mRNA (PMID 28628672)
- [INS protein co-treated with Dexamethasone co-treated with 1-Methyl-3-isobutylxanthine co-treated with Indomethacin co-treated with bisphenol F] results in increased expression of BEST2 mRNA (PMID 28628672)
- [INS protein co-treated with Dexamethasone co-treated with 1-Methyl-3-isobutylxanthine co-treated with Indomethacin co-treated with bisphenol A] results in decreased expression of BEX1 mRNA (PMID 28628672)
- [INS protein co-treated with Dexamethasone co-treated with 1-Methyl-3-isobutylxanthine co-treated with Indomethacin co-treated with bisphenol F] results in decreased expression of BEX1 mRNA (PMID 28628672)
- [INS protein co-treated with Dexamethasone co-treated with 1-Methyl-3-isobutylxanthine co-treated with Indomethacin co-treated with bisphenol S] results in decreased expression of BEX1 mRNA (PMID 28628672)
- [INS protein co-treated with Dexamethasone co-treated with 1-Methyl-3-isobutylxanthine co-treated with Indomethacin] results in decreased expression of BEX1 mRNA (PMID 28628672)
- Ammonium Chloride inhibits the reaction [[Dexamethasone co-treated with ascorbate-2-phosphate co-treated with beta-glycerophosphoric acid] results in increased expression of BGLAP mRNA] (PMID 23111315)
- [Ascorbic Acid co-treated with beta-glycerophosphoric acid co-treated with Dexamethasone co-treated with INS protein] results in increased expression of BGLAP mRNA (PMID 25932594)
- [Ascorbic Acid co-treated with Dexamethasone] results in increased expression of BGLAP mRNA (PMID 12510807)
- bafilomycin A1 inhibits the reaction [[Dexamethasone co-treated with ascorbate-2-phosphate co-treated with beta-glycerophosphoric acid] results in increased expression of BGLAP mRNA] (PMID 23111315)
- Bexarotene inhibits the reaction [[Ascorbic Acid co-treated with beta-glycerophosphoric acid co-treated with Dexamethasone co-treated with INS protein] results in increased expression of BGLAP mRNA] (PMID 25932594)
- Chloroquine inhibits the reaction [[Dexamethasone co-treated with ascorbate-2-phosphate co-treated with beta-glycerophosphoric acid] results in increased expression of BGLAP mRNA] (PMID 23111315)
- cordycepin inhibits the reaction [pyrrolidine dithiocarbamic acid inhibits the reaction [[Dexamethasone co-treated with ascorbate-2-phosphate co-treated with beta-glycerophosphoric acid] results in increased expression of BGLAP mRNA]] (PMID 34575692)
- [Dexamethasone co-treated with ascorbate-2-phosphate co-treated with beta-glycerophosphoric acid] results in increased expression of BGLAP mRNA (PMID 23111315, 34575692)
- dorsomorphin inhibits the reaction [[Dexamethasone co-treated with ascorbate-2-phosphate co-treated with beta-glycerophosphoric acid] results in increased expression of BGLAP mRNA] (PMID 23111315)
- pyrrolidine dithiocarbamic acid inhibits the reaction [[Dexamethasone co-treated with ascorbate-2-phosphate co-treated with beta-glycerophosphoric acid] results in increased expression of BGLAP mRNA] (PMID 34575692)
- Rosiglitazone inhibits the reaction [[Ascorbic Acid co-treated with beta-glycerophosphoric acid co-treated with Dexamethasone co-treated with INS protein] results in increased expression of BGLAP mRNA] (PMID 25932594)
- [Rutin co-treated with Dexamethasone co-treated with ascorbate-2-phosphate co-treated with beta-glycerophosphoric acid] results in increased secretion of BGLAP protein (PMID 34562440)
- Sirolimus inhibits the reaction [[Dexamethasone co-treated with ascorbate-2-phosphate co-treated with beta-glycerophosphoric acid] results in increased expression of BGLAP mRNA] (PMID 23111315)
- tributyltin inhibits the reaction [[Ascorbic Acid co-treated with beta-glycerophosphoric acid co-treated with Dexamethasone co-treated with INS protein] results in increased expression of BGLAP mRNA] (PMID 25932594)
- [INS protein co-treated with Dexamethasone co-treated with 1-Methyl-3-isobutylxanthine co-treated with Indomethacin co-treated with bisphenol A] results in decreased expression of BHLHE40 mRNA (PMID 28628672)
- [INS protein co-treated with Dexamethasone co-treated with 1-Methyl-3-isobutylxanthine co-treated with Indomethacin co-treated with bisphenol S] results in increased expression of BHLHE40 mRNA (PMID 28628672)
- [INS protein co-treated with Dexamethasone co-treated with 1-Methyl-3-isobutylxanthine co-treated with Indomethacin co-treated with bisphenol S] results in decreased expression of BHMT2 mRNA (PMID 28628672)
- [INS protein co-treated with Dexamethasone co-treated with 1-Methyl-3-isobutylxanthine co-treated with Indomethacin co-treated with bisphenol F] results in increased expression of BICRAL mRNA (PMID 28628672)
- Dexamethasone inhibits the reaction [TNF protein results in decreased expression of BIRC2 protein] (PMID 11399663)
- [INS protein co-treated with Dexamethasone co-treated with 1-Methyl-3-isobutylxanthine co-treated with Indomethacin co-treated with bisphenol F] results in increased expression of BIRC2 mRNA (PMID 28628672)
- Dexamethasone inhibits the reaction [TNF protein results in decreased expression of BIRC3 protein] (PMID 11399663)
- [INS protein co-treated with Dexamethasone co-treated with 1-Methyl-3-isobutylxanthine co-treated with Indomethacin co-treated with bisphenol A] results in decreased expression of BIRC5 mRNA (PMID 28628672)
- [INS protein co-treated with Dexamethasone co-treated with 1-Methyl-3-isobutylxanthine co-treated with Indomethacin co-treated with bisphenol S] results in decreased expression of BIRC5 mRNA (PMID 28628672)
- Mifepristone inhibits the reaction [Dexamethasone results in increased expression of BIRC5] (PMID 21244764)
- [PDCD5 protein co-treated with Dexamethasone] results in decreased expression of BIRC5 (PMID 20693715)
- [INS protein co-treated with Dexamethasone co-treated with 1-Methyl-3-isobutylxanthine co-treated with Indomethacin co-treated with bisphenol S] results in decreased expression of BIVM mRNA (PMID 28628672)
- [INS protein co-treated with Dexamethasone co-treated with 1-Methyl-3-isobutylxanthine co-treated with Indomethacin co-treated with bisphenol A] results in increased expression of BKGD mRNA (PMID 28628672)
- [INS protein co-treated with Dexamethasone co-treated with 1-Methyl-3-isobutylxanthine co-treated with Indomethacin co-treated with bisphenol F] results in increased expression of BKGD mRNA (PMID 28628672)
- [INS protein co-treated with Dexamethasone co-treated with 1-Methyl-3-isobutylxanthine co-treated with Indomethacin co-treated with bisphenol A] results in increased expression of BMAL1 mRNA (PMID 28628672)
- [INS protein co-treated with Dexamethasone co-treated with 1-Methyl-3-isobutylxanthine co-treated with Indomethacin co-treated with bisphenol A] results in decreased expression of BMI1 mRNA (PMID 28628672)
- [INS protein co-treated with Dexamethasone co-treated with 1-Methyl-3-isobutylxanthine co-treated with Indomethacin co-treated with bisphenol A] results in increased expression of BMI1 mRNA (PMID 28628672)
- [INS protein co-treated with Dexamethasone co-treated with 1-Methyl-3-isobutylxanthine co-treated with Indomethacin co-treated with bisphenol S] results in decreased expression of BMI1 mRNA (PMID 28628672)
- [Dexamethasone co-treated with ascorbate-2-phosphate co-treated with beta-glycerophosphoric acid co-treated with Cholecalciferol] results in increased expression of BMP2 mRNA (PMID 22940495)
- [Dexamethasone co-treated with ascorbate-2-phosphate co-treated with beta-glycerophosphoric acid] results in increased expression of BMP2 mRNA (PMID 23111315)
- Dexamethasone inhibits the reaction [BMP2 protein results in increased expression of COL2A1 mRNA] (PMID 17502159)
- Dexamethasone inhibits the reaction [BMP2 protein results in increased expression of GREM1 mRNA] (PMID 15268896)
- Dexamethasone inhibits the reaction [BMP2 protein results in increased expression of SOST mRNA] (PMID 15268896)
- Dexamethasone promotes the reaction [BMP2 protein results in increased expression of SOX9 mRNA] (PMID 17502159)
- MAP1LC3B protein affects the reaction [[Dexamethasone co-treated with ascorbate-2-phosphate co-treated with beta-glycerophosphoric acid] results in increased expression of BMP2 mRNA] (PMID 23111315)
- PARG mRNA promotes the reaction [[Dexamethasone co-treated with ascorbate-2-phosphate co-treated with beta-glycerophosphoric acid co-treated with Cholecalciferol] results in increased expression of BMP2 mRNA] (PMID 22940495)
- Sirolimus inhibits the reaction [[Dexamethasone co-treated with ascorbate-2-phosphate co-treated with beta-glycerophosphoric acid] results in increased expression of BMP2 mRNA] (PMID 23111315)
- [INS protein co-treated with Dexamethasone co-treated with 1-Methyl-3-isobutylxanthine co-treated with Indomethacin co-treated with bisphenol F] results in decreased expression of BMP2K mRNA (PMID 28628672)
- Dexamethasone inhibits the reaction [BMP4 protein results in increased expression of GREM1 mRNA] (PMID 15268896)
- Dexamethasone inhibits the reaction [BMP4 protein results in increased expression of SOST mRNA] (PMID 15268896)
- Dexamethasone inhibits the reaction [BMP6 protein results in increased expression of GREM1 mRNA] (PMID 15268896)
- Dexamethasone inhibits the reaction [BMP6 protein results in increased expression of SOST mRNA] (PMID 15268896)
- [INS protein co-treated with Dexamethasone co-treated with 1-Methyl-3-isobutylxanthine co-treated with Indomethacin co-treated with bisphenol A] results in decreased expression of BMP6 mRNA (PMID 28628672)
- [INS protein co-treated with Dexamethasone co-treated with 1-Methyl-3-isobutylxanthine co-treated with Indomethacin co-treated with bisphenol F] results in decreased expression of BMP6 mRNA (PMID 28628672)
- [INS protein co-treated with Dexamethasone co-treated with 1-Methyl-3-isobutylxanthine co-treated with Indomethacin co-treated with bisphenol S] results in decreased expression of BMP6 mRNA (PMID 28628672)
- [INS protein co-treated with Dexamethasone co-treated with 1-Methyl-3-isobutylxanthine co-treated with Indomethacin co-treated with bisphenol A] results in increased expression of BMPR1A mRNA (PMID 28628672)
- [INS protein co-treated with Dexamethasone co-treated with 1-Methyl-3-isobutylxanthine co-treated with Indomethacin co-treated with bisphenol A] results in decreased expression of BMS1 mRNA (PMID 28628672)
- [INS protein co-treated with Dexamethasone co-treated with 1-Methyl-3-isobutylxanthine co-treated with Indomethacin co-treated with bisphenol S] results in decreased expression of BMS1 mRNA (PMID 28628672)
- [INS protein co-treated with Dexamethasone co-treated with 1-Methyl-3-isobutylxanthine co-treated with Indomethacin co-treated with bisphenol F] results in increased expression of BNC1 mRNA (PMID 28628672)
- [INS protein co-treated with Dexamethasone co-treated with 1-Methyl-3-isobutylxanthine co-treated with Indomethacin co-treated with bisphenol A] results in increased expression of BNC2 mRNA (PMID 28628672)
- [INS protein co-treated with Dexamethasone co-treated with 1-Methyl-3-isobutylxanthine co-treated with Indomethacin co-treated with bisphenol S] results in decreased expression of BNC2 mRNA (PMID 28628672)
- [INS protein co-treated with Dexamethasone co-treated with 1-Methyl-3-isobutylxanthine co-treated with Indomethacin co-treated with bisphenol S] results in decreased expression of BOD1L1 mRNA (PMID 28628672)
- [INS protein co-treated with Dexamethasone co-treated with 1-Methyl-3-isobutylxanthine co-treated with Indomethacin co-treated with bisphenol F] results in increased expression of BORCS5 mRNA (PMID 28628672)
- [INS protein co-treated with Dexamethasone co-treated with 1-Methyl-3-isobutylxanthine co-treated with Indomethacin co-treated with bisphenol S] results in increased expression of BORCS5 mRNA (PMID 28628672)
- [INS protein co-treated with Dexamethasone co-treated with 1-Methyl-3-isobutylxanthine co-treated with Indomethacin co-treated with bisphenol A] results in increased expression of BORCS6 mRNA (PMID 28628672)
- [INS protein co-treated with Dexamethasone co-treated with 1-Methyl-3-isobutylxanthine co-treated with Indomethacin co-treated with bisphenol A] results in increased expression of BPNT2 mRNA (PMID 28628672)
- [INS protein co-treated with Dexamethasone co-treated with 1-Methyl-3-isobutylxanthine co-treated with Indomethacin co-treated with bisphenol F] results in increased expression of BPNT2 mRNA (PMID 28628672)
- [INS protein co-treated with Dexamethasone co-treated with 1-Methyl-3-isobutylxanthine co-treated with Indomethacin co-treated with bisphenol S] results in increased expression of BPNT2 mRNA (PMID 28628672)
- [INS protein co-treated with Dexamethasone co-treated with 1-Methyl-3-isobutylxanthine co-treated with Indomethacin co-treated with bisphenol F] results in decreased expression of BRD10 mRNA (PMID 28628672)
- [INS protein co-treated with Dexamethasone co-treated with 1-Methyl-3-isobutylxanthine co-treated with Indomethacin co-treated with bisphenol S] results in decreased expression of BRD3 mRNA (PMID 28628672)
- [INS protein co-treated with Dexamethasone co-treated with 1-Methyl-3-isobutylxanthine co-treated with Indomethacin co-treated with bisphenol A] results in increased expression of BRD7 mRNA (PMID 28628672)
- [INS protein co-treated with Dexamethasone co-treated with 1-Methyl-3-isobutylxanthine co-treated with Indomethacin co-treated with bisphenol F] results in decreased expression of BRD9 mRNA (PMID 28628672)
- [INS protein co-treated with Dexamethasone co-treated with 1-Methyl-3-isobutylxanthine co-treated with Indomethacin co-treated with bisphenol A] results in increased expression of BRIX1 mRNA (PMID 28628672)
- [INS protein co-treated with Dexamethasone co-treated with 1-Methyl-3-isobutylxanthine co-treated with Indomethacin co-treated with bisphenol A] results in increased expression of BROX mRNA (PMID 28628672)
- [INS protein co-treated with Dexamethasone co-treated with 1-Methyl-3-isobutylxanthine co-treated with Indomethacin co-treated with bisphenol F] results in increased expression of BROX mRNA (PMID 28628672)
- [INS protein co-treated with Dexamethasone co-treated with 1-Methyl-3-isobutylxanthine co-treated with Indomethacin co-treated with bisphenol S] results in increased expression of BROX mRNA (PMID 28628672)
- [INS protein co-treated with Dexamethasone co-treated with 1-Methyl-3-isobutylxanthine co-treated with Indomethacin co-treated with bisphenol F] results in decreased expression of BST1 mRNA (PMID 28628672)
- [INS protein co-treated with Dexamethasone co-treated with 1-Methyl-3-isobutylxanthine co-treated with Indomethacin co-treated with bisphenol F] results in decreased expression of BTAF1 mRNA (PMID 28628672)
- [INS protein co-treated with Dexamethasone co-treated with 1-Methyl-3-isobutylxanthine co-treated with Indomethacin co-treated with bisphenol S] results in decreased expression of BTAF1 mRNA (PMID 28628672)
- [INS protein co-treated with Dexamethasone co-treated with 1-Methyl-3-isobutylxanthine co-treated with Indomethacin co-treated with bisphenol S] results in decreased expression of BTBD6 mRNA (PMID 28628672)
- [INS protein co-treated with Dexamethasone co-treated with 1-Methyl-3-isobutylxanthine co-treated with Indomethacin co-treated with bisphenol S] results in decreased expression of BTBD7 mRNA (PMID 28628672)
- [INS protein co-treated with Dexamethasone co-treated with 1-Methyl-3-isobutylxanthine co-treated with Indomethacin co-treated with bisphenol A] results in increased expression of BTD mRNA (PMID 28628672)
- [INS protein co-treated with Dexamethasone co-treated with 1-Methyl-3-isobutylxanthine co-treated with Indomethacin co-treated with bisphenol S] results in increased expression of BTD mRNA (PMID 28628672)
- [INS protein co-treated with Dexamethasone co-treated with 1-Methyl-3-isobutylxanthine co-treated with Indomethacin co-treated with bisphenol A] results in increased expression of BTG1 mRNA (PMID 28628672)
- [INS protein co-treated with Dexamethasone co-treated with 1-Methyl-3-isobutylxanthine co-treated with Indomethacin co-treated with bisphenol F] results in increased expression of BTG2 mRNA (PMID 28628672)
- [INS protein co-treated with Dexamethasone co-treated with 1-Methyl-3-isobutylxanthine co-treated with Indomethacin co-treated with bisphenol S] results in increased expression of BTN3A1 mRNA (PMID 28628672)
- [INS protein co-treated with Dexamethasone co-treated with 1-Methyl-3-isobutylxanthine co-treated with Indomethacin co-treated with bisphenol S] results in decreased expression of BTNL2 mRNA (PMID 28628672)
- [INS protein co-treated with Dexamethasone co-treated with 1-Methyl-3-isobutylxanthine co-treated with Indomethacin co-treated with bisphenol S] results in decreased expression of BTRC mRNA (PMID 28628672)
- [INS protein co-treated with Dexamethasone co-treated with 1-Methyl-3-isobutylxanthine co-treated with Indomethacin co-treated with bisphenol A] results in decreased expression of BUB3 mRNA (PMID 28628672)
- [INS protein co-treated with Dexamethasone co-treated with 1-Methyl-3-isobutylxanthine co-treated with Indomethacin co-treated with bisphenol F] results in increased expression of C11ORF71 mRNA (PMID 28628672)
- [INS protein co-treated with Dexamethasone co-treated with 1-Methyl-3-isobutylxanthine co-treated with Indomethacin co-treated with bisphenol A] results in increased expression of C14ORF93 mRNA (PMID 28628672)
- [INS protein co-treated with Dexamethasone co-treated with 1-Methyl-3-isobutylxanthine co-treated with Indomethacin co-treated with bisphenol F] results in decreased expression of C15ORF39 mRNA (PMID 28628672)
- [INS protein co-treated with Dexamethasone co-treated with 1-Methyl-3-isobutylxanthine co-treated with Indomethacin co-treated with bisphenol S] results in decreased expression of C15ORF39 mRNA (PMID 28628672)
- [INS protein co-treated with Dexamethasone co-treated with 1-Methyl-3-isobutylxanthine co-treated with Indomethacin co-treated with bisphenol S] results in decreased expression of C19ORF18 mRNA (PMID 28628672)
- [INS protein co-treated with Dexamethasone co-treated with 1-Methyl-3-isobutylxanthine co-treated with Indomethacin co-treated with bisphenol A] results in increased expression of C1GALT1C1 mRNA (PMID 28628672)
- [INS protein co-treated with Dexamethasone co-treated with 1-Methyl-3-isobutylxanthine co-treated with Indomethacin co-treated with bisphenol F] results in increased expression of C1ORF159 mRNA (PMID 28628672)
- [INS protein co-treated with Dexamethasone co-treated with 1-Methyl-3-isobutylxanthine co-treated with Indomethacin co-treated with bisphenol A] results in increased expression of C1ORF167 mRNA (PMID 28628672)
- [INS protein co-treated with Dexamethasone co-treated with 1-Methyl-3-isobutylxanthine co-treated with Indomethacin co-treated with bisphenol A] results in increased expression of C1ORF21 mRNA (PMID 28628672)
- [INS protein co-treated with Dexamethasone co-treated with 1-Methyl-3-isobutylxanthine co-treated with Indomethacin co-treated with bisphenol A] results in increased expression of C1ORF54 mRNA (PMID 28628672)
- [INS protein co-treated with Dexamethasone co-treated with 1-Methyl-3-isobutylxanthine co-treated with Indomethacin co-treated with bisphenol F] results in increased expression of C1ORF54 mRNA (PMID 28628672)
- [INS protein co-treated with Dexamethasone co-treated with 1-Methyl-3-isobutylxanthine co-treated with Indomethacin co-treated with bisphenol A] results in increased expression of C1QTNF1 mRNA (PMID 28628672)
- [INS protein co-treated with Dexamethasone co-treated with 1-Methyl-3-isobutylxanthine co-treated with Indomethacin co-treated with bisphenol F] results in increased expression of C1QTNF1 mRNA (PMID 28628672)
- [INS protein co-treated with Dexamethasone co-treated with 1-Methyl-3-isobutylxanthine co-treated with Indomethacin co-treated with bisphenol F] results in increased expression of C1QTNF5 mRNA (PMID 28628672)
- [INS protein co-treated with Dexamethasone co-treated with 1-Methyl-3-isobutylxanthine co-treated with Indomethacin co-treated with bisphenol A] results in increased expression of C1QTNF6 mRNA (PMID 28628672)
